MNXR186714: reaction in the MetaNetX namespace

Reaction: a large peptide (>20 AA) (MNXM12089) + H2O (WATER) = 2 a small peptide (MNXM7772)
Not balanced or not checked.
Compounds:
- a large peptide (>20 AA) (MNXM12089; metacycM:Large-peptides)
- H2O (WATER; mnx:WATER), H2O, charge 0, SMILES [H]O[H]
- a small peptide (MNXM7772; metacycM:Small-peptides)

The same reaction in each source database:
- ModelSEED rxn46153: H2O + Large-peptides = 2 Small-peptides
